MNXR130270: butyrate--acetoacetate CoA-transferase

Reaction: acetoacetyl-CoA + 3-hydroxypropanoate = 3-hydroxypropanoyl-CoA + acetoacetate
Mass and charge balanced.
Compounds:
- acetoacetyl-CoA (MNXM1103802; chebi:57286), C25H36N7O18P3S, charge -4, SMILES CC(=O)CC(=O)SCCNC(=O)CCNC(=O)[C@H](O)C(C)(C)COP(=O)([O-])OP(=O)([O-])OC[C@H]1O[C@@H](N2C=NC3=C2N=CN=C3N)[C@H](O)[C@@H]1OP(=O)([O-])[O-]
- 3-hydroxypropanoate (MNXM872; chebi:16510), C3H5O3, charge -1, SMILES O=C([O-])CCO
- 3-hydroxypropanoyl-CoA (MNXM1363894; chebi:58528), C24H36N7O18P3S, charge -4, SMILES CC(C)(COP(=O)([O-])OP(=O)([O-])OC[C@H]1O[C@@H](N2C=NC3=C2N=CN=C3N)[C@H](O)[C@@H]1OP(=O)([O-])[O-])[C@@H](O)C(=O)NCCC(=O)NCCSC(=O)CCO
- acetoacetate (MNXM729595; chebi:13705), C4H5O3, charge -1, SMILES CC(=O)CC(=O)[O-]
EC numbers: 2.8.3.9 (butyrate--acetoacetate CoA-transferase)

The same reaction in each source database:
- SABIO-RK 11119: Acetoacetyl-CoA + 3-Hydroxypropanoate = Acetoacetate + 3-Hydroxypropanoyl-CoA
